# (GlcNAc)2 (Man)24 (P)1 (Asn)1
KEGG glycan G13049

Properties
Mass: 4377.8 (Asn)
Composition: (GlcNAc)2 (Man)24 (P)1 (Asn)1

Pathways
Various types of N-glycan biosynthesis (map00513)
Metabolic pathways (map01100)
